Signed pathway graph from NCI-PID. Organism: Homo sapiens.

IRS1 is released or formed from IRS1/Crk
IRS2 is released or formed from IRS2/Crk
HRAS/GDP activates or gives rise to (+) HRAS/GTP
IGF-1R heterotetramer/IGF1 is a complex of IGF1, IGF-1R heterotetramer
IGF-1R heterotetramer/IGF1/GRB2/Sos/Shc is a complex of GRB2/SOS1/SHC, IGF-1R heterotetramer/IGF1
IGF-1R heterotetramer/IGF1/GRB2/Sos/Shc activates or gives rise to (+) HRAS/GTP
IGF-1R heterotetramer/IGF1/IRS1 is a complex of IRS1, IGF-1R heterotetramer/IGF1
IGF-1R heterotetramer/IGF1/IRS1 activates or gives rise to (+) SHP2; CRKL; PI3K
PI3K activates or gives rise to (+) PDPK1
PDPK1 activates or gives rise to (+) AKT1; RPS6KB1; PRKCZ
AKT1 activates or gives rise to (+) BAD; RAF1
IGF-1R heterotetramer/IGF1/IRS1/GRB2/Sos is a complex of GRB2/SOS1, IGF-1R heterotetramer/IGF1/IRS1
IGF-1R heterotetramer/IGF1/IRS1/GRB2/Sos activates or gives rise to (+) HRAS/GTP
HRAS/GTP activates or gives rise to (+) RAF1
RAF1 promotes (+) positive regulation of MAPKKK cascade (process)
IGF-1R heterotetramer/IGF1/IRS1/Shp2 is a complex of IGF-1R heterotetramer/IGF1/IRS1, SHP2
CRK is released or formed from IGF-1R heterotetramer/IGF1/IRS1, IRS2/Crk, IRS1/Crk
IGF-1R heterotetramer/IGF1/IRS/Nck is a complex of IRS1/NCK2, IGF-1R heterotetramer/IGF1
IGF-1R heterotetramer/IGF1/PTP1B is a complex of PTPN1, IGF-1R heterotetramer/IGF1
IGF-1R heterotetramer/IGF1/SHC/GRB10 is a complex of GRB10, SHC1, IGF-1R heterotetramer/IGF1
RAF1/14-3-3 E is a complex of YWHAE, RAF1
RAF1/14-3-3 E suppresses (-) positive regulation of MAPKKK cascade (process)
BAD/14-3-3 is a complex of YWHAZ, BAD
BAD/14-3-3 suppresses (-) apoptosis (process)
IGF-1R heterotetramer/IGF1/IRS1/GRB2/Sos/Shc/RACK1 is a complex of cell adhesion, GNB2L1, IGF-1R heterotetramer/IGF1/GRB2/Sos/Shc
IGF-1R heterotetramer/IGF1/IRS1/GRB2/Sos/Shc/RACK1 activates or gives rise to (+) PKC delta; PKC mu
Crk/p130 Cas/Paxillin is a complex of IGF-1R heterotetramer/IGF1/IRS1, p130 Cas, PXN, CRK
Crk/p130 Cas/Paxillin/FAK1 is a complex of RPS6KB1, FAK, Crk/p130 Cas/Paxillin

Genes (24): AKT1, BAD, CRK, CRKL, GRB10, GRB2, HRAS, IGF1, IRS1, IRS2, NCK2, PDPK1, PRKCZ, PTK2, PTPN1, PTPN11, PXN, RACK1, RAF1, RPS6KB1, SHC1, SOS1, YWHAE, YWHAZ

Pathway: IGF1 pathway